MNXR181860: aldehyde dehydrogenase [NAD(P)+]

Reaction: (11Z, 13Z)-icosa-11,13-dienoate + NADPH = Eicosanal + NADP(+) + H2O
Not balanced or not checked.
EC numbers: 1.2.1.5 (aldehyde dehydrogenase [NAD(P)(+)])

The same reaction in each source database:
- ModelSEED rxn36548 (aldehyde dehydrogenase [NAD(P)+]; ALDEHYDE-DEHYDROGENASE-NADORNOP+-RXN.c.metaexp.CPD-7882_CPD-9792_NADP_NADPH; ALDH; aldehyde:NAD(P)+ oxidoreductase): H2O + NADP + eicosanal = NADPH + 6 H+ + 11Z, 13Z-eicosadienoate
